TTC8: pathway-derived functional interactions
Reactome functional interaction network. Organism: Homo sapiens.

TTC8 inhibits (-) [inhibition, same complex, shared input] ARL6, SSTR3.
TTC8 is acted on by [activation] BBS10, BBS12, CCT2, CCT3, CCT4, CCT5, CCT8, MKKS, TCP1.
TTC8 is acted on by [expression control] EP300.
TTC8 is functionally linked, without direction, to [same complex, same reaction, shared input] LZTFL1.
TTC8 is functionally linked, without direction, to [same complex, shared input] BBIP1, BBS1, BBS2, BBS4, BBS5, BBS7, BBS9, RAB3IP.